xiaoyaosan
Mus musculus, Comparative Toxicogenomics Database, MeSH C532268

Xiaoyaosan results in decreased expression of mRNA:
- Abl1, Mlkl, Ripk1, Ripk3 (PMID 37495029)

Xiaoyaosan results in decreased expression of protein:
- Abl1, Ripk1, Ripk3 (PMID 37495029)

Xiaoyaosan results in increased expression of mRNA:
- Myc, Sirt1 (PMID 37495029)

Xiaoyaosan results in increased expression of protein:
- Myc (PMID 37495029)

Interactions in context:
- xiaoyaosan results in decreased expression of and results in decreased phosphorylation of MLKL protein (PMID 37495029)
